FOXO6-AS1 (Homo sapiens): relations recorded in Comparative Toxicogenomics Database

FOXO6-AS1 is affected by gold molecular entity [PMID 34973136]; sodium arsenite [PMID 34032870].